TRPC6 (Homo sapiens): relations recorded in PhosphoSitePlus

TRPC6 has its phosphorylation controlled by CDK5 [PMID 20736484, 28877958]; PRKACA [PMID 17081983, 19961855, 20736484, 23645677, 23814119, 24740790]; PRKG1 [PMID 17081983, 19961855, 20736484, 23645677, 23814119, 24740790].